Enzyme class EC 3.8.2.-: Hydrolases > Acting on halide bonds > In P-halide compounds

Members:

- EC 3.8.2.1: Transferred entry: 3.1.8.2 (Transferred entry: 3.8.2.2)
- EC 3.8.2.2: diisopropyl-fluorophosphatase. diisopropyl fluorophosphate + H2O = diisopropyl phosphate + fluoride + 2 H(+)
